MNXR185284: reaction in the MetaNetX namespace

Reaction: iron(III)-biliverdine-IX alpha (MNXM1100875) + Flavin (MNXM729101) + H2O (WATER) = Reduced flavin (MNXM728242) + O2 (MNXM735438) + verdoheme (MNXM819869)
Not balanced or not checked.
Compounds:
- iron(III)-biliverdine-IX alpha (MNXM1100875; metacycM:CPD-19721), C33H30FeN4O6, charge 0, SMILES C=CC1=C(C)C(=O)N2C1=CC1=C(C)C(CCC(=O)[O-])=C3C=C4C(CCC(=O)[O-])=C(C)C5=[N+]4[Fe]2(N13)[N+]1=C(O)C(C=C)=C(C)C1=C5
- Flavin (MNXM729101; seedM:cpd11630), C12H9N4O2*, charge 0, SMILES [*]N1C2=CC(C)=C(C)C=C2N=C2C(=O)NC(=O)N=C21
- H2O (WATER; mnx:WATER), H2O, charge 0, SMILES [H]O[H]
- Reduced flavin (MNXM728242; seedM:cpd21035), C12H11N4O2*, charge 0, SMILES [*]N1C2=CC(C)=C(C)C=C2NC2C(=O)NC(=O)N=C21
- O2 (MNXM735438; chebi:15379), O2, charge 0, SMILES O=O
- verdoheme (MNXM819869; seedM:cpd31813), C33H29FeN4O5, charge -1, SMILES C=CC1=C(C)C2=[O+]C3=C(C=C)C(C)=C4C=C5C(C)=C(CCC(=O)[O-])C6=CC7=C(CCC(=O)[O-])C(C)=C8[CH+]C1=[N+]2[Fe-2](N56)(N78)N43

The same reaction in each source database:
- ModelSEED rxn43645: O2 + Reduced flavin + verdoheme = H2O + 3 H+ + Flavin + ferric biliverdine-IX alpha
